Pathway: tetrahydrofolate interconversion
Organism: Aspergillus fumigatus (strain ATCC MYA-4609 / CBS 101355 / FGSC A1100 / Af293) (Neosartorya fumigata)

Class: One-carbon metabolism

Member: Serine hydroxymethyltransferase, cytosolic, gene shmB, UniProt Q4WXF4, EC 2.1.2.1
  (6R)-5,10-methylene-5,6,7,8-tetrahydrofolate + glycine + H2O = (6S)-5,6,7,8-tetrahydrofolate + L-serine [RHEA:15481]
  Cofactors: pyridoxal 5'-phosphate
  Location: Cytoplasm, cytosol
  Evidence for the pathway: by similarity
